Enzyme: Deleted entry
EC 2.7.7.29
Class: Transferases > Transferring phosphorus-containing groups > Nucleotidyltransferases

## Comment
Deleted entry: hexose-1-phosphate guanylyltransferase. Enzyme is not specific for GTP and therefore is identical to EC 2.7.7.28, nucleoside-triphosphate-aldose-1-phosphate nucleotidyltransferase

## History
EC 2.7.7.29 created 1972, deleted 2004
